MNXR150436: typhasterol,reduced-flavoprotein:oxygen oxidoreductase (lactone-forming)

Reaction: typhasterol (MNXM479117) + Reduced flavoprotein (MNXM728241) + O2 (MNXM735438) = 7-oxatyphasterol (MNXM726214) + Oxidized flavoprotein (MNXM729105) + H2O (WATER)
Not balanced or not checked.
EC numbers: 1.14.14.-

The same reaction in each source database:
- ModelSEED rxn14110 (typhasterol,reduced-flavoprotein:oxygen oxidoreductase (lactone-forming); R08841; typhasterol,reduced-flavoprotein:oxygen oxidoreductase(lactone-forming)): O2 + Reduced flavoprotein + Typhasterol = H2O + Oxidized flavoprotein + 7-Oxatyphasterol
